Organism: Homo sapiens
Source: CellChatDB, pathway

Members (8):
PLXND1, SEMA3A, SEMA3B, SEMA3C, SEMA3D, SEMA3E, SEMA3F, SEMA3G

Category: SEMA3